Reaction: Acetyl-CoA + Netilmicin <-> Coenzyme A + N6'-Acetylnetilmicin (SABIO-RK)

Enterococcus faecalis: Acyltransferases (EC 2.3.1), aacA-aphD (P0A0C2). Source: Prodigious substrate specificity of AAC(6')-APH(2''), an aminoglycoside antibiotic resistance determinant in enterococci and staphylococci (PMID 10021417).
  Acetyl-CoA + Netilmicin => N6'-Acetylnetilmicin + Coenzyme A; rate law Michaelis-Menten; recombinant; pH 7; kcat/Km(Netilmicin) 2.72e+05 M^-1 s^-1, Km(Netilmicin) 3.2e-06 ± 5e-07 M, concentration(unknown compound) 0.0008 mg/ml, kcat 0.87 ± 0.04 s^-1, concentration(Acetyl-CoA) 0.0001 M